Candidate Homo sapiens genes, from OCR of the figure and alias matching: UST, SNAR-E, GAN, WAS

Caption: Target pathway prediction of 7 candidate SiNACs in the ATAF and NAP subfamilies. KEGG enrichment analysis was performed on four candidate transcripts of the ATAF subfamily and three candidate transcripts of the NAP subfamily using KOBAS 3.0. Gephi0.10.1 software was used to draw the figures.
Paper: Transcriptome-Wide Identification and Response Pattern Analysis of the Salix integra NAC Transcription Factor in Response to Pb Stress. Yue Xin, et al. Int J Mol Sci. 2023 Jul;24(14):11334. PMC10379125, F5
Pathway figure: Transcriptome-Wide Identification and Response Pattern Analysis of the Salix integra NAC Transcription Factor in Response to Pb Stress
